A glycan

Properties:
- Mass: 2862.6 (Asn)
- Composition: (Gal)3 (GlcNAc)5 (Man)3 (Neu5Ac)3 (Asn)1

The glycan described above: (Gal)3 (GlcNAc)5 (Man)3 (Neu5Ac)3 (Asn)1
KEGG glycan G10726

References:
- Spik G et al. Primary structure of two sialylated triantennary glycans from human serotransferrin. FEBS Lett 183:65-9 (1985) PMID:3979568
